MNXR111240: decenoyl-[acyl-carrier-protein] Delta2-trans-Delta3-cis-isomerase

Reaction: 3-Decanoyl-[acyl-carrier protein] = trans-Dec-2-enoyl-[acp]
Not balanced or not checked.
EC numbers: 5.3.3.14 (trans-2-decenoyl-[acyl-carrier-protein] isomerase)

The same reaction in each source database:
- KEGG R07639 (decenoyl-[acyl-carrier-protein] Delta2-trans-Delta3-cis-isomerase): trans-Dec-2-enoyl-[acp] <=> cis-Dec-3-enoyl-[acp]
- ModelSEED rxn07455 (decenoyl-[acyl-carrier-protein] delta2-trans-delta3-cis-isomerase; R07639; decenoyl-[acyl-carrier-protein] Delta2-trans-Delta3-cis-isomerase): (2E)-Decenoyl-[acp] = cis-3-Decenoyl-[acyl-carrier protein]
- ModelSEED rxn09280 (trans-2-decenoyl-ACP isomerase; T2DECAI): (2E)-Decenoyl-[acp] = cis-dec-3-enoyl-[acyl-carrier protein]
